Fcrla (MGI:MGI:2138647)
Organism: Mus musculus
Type: Gene Ontology causal activity model

Other statements:
- Fcrla (located in cytoplasm) [sequence orthology: PMID 15815692]